Automatic matches of the figure's words to Homo sapiens gene names (unchecked): GDNF, GFRA1, RET, STRA8

Caption: Around stage I in the seminiferous cycle (shown in the upper panel), the MEK/ERK pathway, regulated by an unknown signal, is activated and promotes GDNF expression in Sertoli cells, which leads to activation of MEK/ERK and PI3K/AKT signaling in spermatogonial stem cells via RET/GFRα1 co-receptors. Intrinsic MEK/ERK signaling maintains the undifferentiated state of spermatogonial stem cells by inducing GFRα1/RET expression in addition to suppression of differentiation-associated gene expression. Concomitantly, PI3K/AKT signaling stimulates proliferation of spermatogonial stem cells as well as their differentiation. This weak induction of differentiation may be compensated by ERK1/2 signaling. Around stage VIII, RA restricts local availability of GDNF by decreasing GDNF expression in Sertoli cells. RA also directly promotes differentiation of spermatogonial stem cells by suppressing intrinsic factors essential for maintaining their undifferentiated state and activating differentiation-associated genes such as STRA8 and c-KIT. At this time, weak activation of PI3K/AKT signaling may also be required to induce differentiation.
Paper: MEK/ERK signaling directly and indirectly contributes to the cyclical self-renewal of spermatogonial stem cells. Kazuteru Hasegawa, et al. Stem Cells. ;31(11):10.1002/stem.1486. PMC3834200, F7
Pathway figure: MEK/ERK signaling directly and indirectly contributes to the cyclical self-renewal of spermatogonial stem cells
